Bpet4349 - Alcaligenaceae
Alcaligenaceae, RegPrecise 3

Biological process: Glycolate utilization; Lactate utilization
Regulator family: GntR/Others
Regulator type: Transcription factor
Genomes: Bordetella bronchiseptica RB50 (4 genes); Bordetella petrii DSM 12804 (8 genes)
Most common sites: TATTGGTATACCAACT, AGTTGGTATACCAATA, ATCTTGCATGTATGAT, TGATTGCATTCAATCG, ATTTGGTATACAAAAT, TGTTTGTATACAAATG

Regulated gene orthologs, most conserved first:
- Bpet4349 (Transcriptional regulator associated with tricarboxylic transport, GntR family): 2 of 2 genomes (BB4672, Bpet4349)
- sgaA (Serine--glyoxylate aminotransferase (EC 2.6.1.45)): 2 of 2 genomes (BB4671, Bpet4350)
- Bpet4354 (Enoyl-CoA hydratase (EC 4.2.1.17)): 2 of 2 genomes (BB1501, Bpet4354)
- BB1502 (Formyl-CoA transferase/acyl-CoA transferase/carnitine dehydratase): 2 of 2 genomes (BB1502, Bpet4355)
- dld2 (D-lactate dehydrogenase, alternative): 1 of 2 genomes (Bpet4348)
- tctC (Tricarboxylate transport protein TctC, periplasmic binding subunit): 1 of 2 genomes (Bpet4351)
- tctB (Tricarboxylate transport protein TctB, small permease component): 1 of 2 genomes (Bpet4352)
- tctA (Tricarboxylate transport membrane protein TctA, large permease component): 1 of 2 genomes (Bpet4353)
